EC 3.2.2.25: N-methyl nucleosidase (BRENDA)
Reaction: 7-methylxanthosine + H2O = 7-methylxanthine + D-ribose
Class: Hydrolases > Glycosylases > Hydrolysing N-glycosyl compounds
Synonyms: 7-methyl-N9-nucleoside hydrolase, N-MeNase
KEGG pathways: Biosynthesis of secondary metabolites; Caffeine metabolism
MetaCyc pathways: caffeine biosynthesis I; caffeine biosynthesis II (via paraxanthine); theobromine biosynthesis I

Negishi, O.; Ozawa, T.; Imagawa, H. N-methyl nucleosidase from tea leaves (1988), Agric. Biol. Chem., 52, 169-175.
Organisms: Camellia sinensis
Natural substrates and products: 7-methylxanthosine + H2O => 7-methylxanthine + D-ribose (second step in caffeine biosynthesis, pathway overview)
Substrates and products: 1-methyladenosine + H2O => 1-methyladenine + D-ribose (22% of the activity with 7-methylxanthosine, substrate as 7-methyladenosine perchlorate); 1-methylinosine + H2O => 1-methylhypoxanthine + D-ribose (9% of the activity with 7-methylxanthosine); 1-methylxanthosine + H2O => 1-methylxanthine + D-ribose (12% of the activity with 7-methylxanthosine); 3-methyladenosine + H2O => 3-methyladenine + D-ribose (178% of the activity with 7-methylxanthosine, substrate as 3-methyladenosine p-toluenesulfonate); 3-methylguanosine + H2O => 3-methylguanine + D-ribose (38% of the activity with 7-methylxanthosine); 3-methylinosine + H2O => 3-methylhypoxanthine + D-ribose (128% of the activity with 7-methylxanthosine); 3-methylxanthosine + H2O => 3-methylxanthine + D-ribose (198% of the activity with 7-methylxanthosine); 7-methyladenosine + H2O => 7-methyladenine + D-ribose (13% of the activity with 7-methylxanthosine); 7-methylguanosine + H2O => 7-methylguanine + D-ribose (189% of the activity with 7-methylxanthosine); 7-methylinosine + H2O => 7-methylhypoxanthine + D-ribose (121% of the activity with 7-methylxanthosine); 7-methylxanthosine + H2O => 7-methylxanthine + D-ribose (the reverse reaction is catalyzed by a nucleoside phosphorylase using ribose-1-phosphate, overview); substrate specificity, overview, no activity with 1-methylguanosine and guanosine, poor activity with inosine and adenosine
Inhibitors (-): 7-Methylhypoxanthine (50% inhibition at 5 mM, no inhibition at 1 mM); 7-methylxanthine (40% inhibition at 5 mM, no inhibition at 1 mM); Ca2+ (slight inhibition); Cu2+ (slight inhibition); EDTA (90 inhibition at 1 mM); no inhibitin by Mg2+, Fe2+, Co2+, NaF, and iodoacetate; PCMB (80% inhibition at 0.5 mM); Zn2+ (slight inhibition)
Specific activity: 0.00656 µmol/min/mg (partially purified enzyme, after anion exchange chromatography); 0.0294 µmol/min/mg (purified enzyme)
Source tissue: leaf
Molecular weight: 55000 Da (gel filtration)
pH optimum: 8-8.5
Temperature optimum: 37 °C (assay at)
pH stability: the purified enzyme is unstable in acidic medium
Purification: native enzyme from leaves, separated from adenosine nucleosidase, EC 3.2.2.7, by anion exchange chromatography, followed by hydroxylapatite chromatography and gel filtration, to homogeneity
Names used: N-MeNase

Roberts, M.F.; Waller, G.R. N-methyltransferases and 7-methyl-N9-nucleoside hydrolase activity in Coffea arabica and the biosynthesis of caffeine (1979), Phytochemistry, 18, 451-455.
Organisms: Coffea arabica
Natural substrates and products: 7-methylxanthosine + H2O -> 7-methylxanthine + D-ribose (step in caffeine biosynthesis, feeding experiments, overview)
Substrates and products: 7-methylxanthosine + H2O -> 7-methylxanthine + D-ribose
Metals and ions: Mg2+ (slightly stimulating)
Source tissue: fruit (immature and ripe); seedling
pH optimum: 8.5 (assay at)
Temperature optimum: 30 °C (assay at)
Names used: 7-methyl-N9-nucleoside hydrolase

Li, M.M.; Xue, J.Y.; Wen, Y.L.; Guo, H.S.; Sun, X.Q.; Zhang, Y.M.; Hang, Y.Y. Transcriptomic analysis of Camellia ptilophylla and identification of genes associated with flavonoid and caffeine biosynthesis (2015), Genet. Mol. Res., 14, 18731-18742 .
Organisms: Camellia ptilophylla
Names used: NMT1; NMT2